MNXR156254: CDP-ethanolamine: diacylglycerol ethanolamine phosphotransferase (18:1(9Z)/20:4(5Z,8Z,11Z,14Z))

Reaction: 1,2-Diacyl-sn-glycerol(18:1(9Z)/20:4(5Z,8Z,11Z,14Z)) + CDP-ethanolamine = Phosphatidylethanolamine(18:1(9Z)/20:4(5Z,8Z,11Z,14Z)) + CMP
Not balanced or not checked.

The same reaction in each source database:
- BiGG ETHAPT_OLE_ARA_c (CDP-ethanolamine: diacylglycerol ethanolamine phosphotransferase (18:1(9Z)/20:4(5Z,8Z,11Z,14Z))): CMP C9H12N3O8P + H+ + Phosphatidylethanolamine(18:1(9Z)/20:4(5Z,8Z,11Z,14Z)) = CDPethanolamine C11H19N4O11P2 + 1,2-Diacyl-sn-glycerol(18:1(9Z)/20:4(5Z,8Z,11Z,14Z))
